Reaction: xanthine (MNXM174) + NH4(+) (MNXM729302) = H(+) (MNXM1) + guanine (MNXM733114) + H2O (WATER)
Mass and charge balanced.

The same reaction in each source database:
- BiGG: Ammonium + Xanthine = Guanine + H+ + H2O H2O
- BiGG: Ammonium + Xanthine = Guanine + 2 H+ + H2O H2O
- KEGG: Guanine + H2O <=> Xanthine + Ammonia
- MetaCyc: H+ + H2O + guanine => ammonium + xanthine
- Rhea: guanine + H2O + H(+) = xanthine + NH4(+)
- SABIO-RK: H2O + Guanine = NH3 + Xanthine
- ModelSEED: H2O + H+ + Guanine = NH3 + XAN
- VMH: Water + h + Guanine => Ammonium + Xanthine

Names: Guanine deaminase; guanine aminohydrolase; Guanine aminohydrolase; GAH; R01676; guanase; guanine aminase; guanine deaminase; GUAD; rxn371_r; rxn371_v; rxn371_m; rxn371_p; rxn371_g
EC numbers: 3.5.4.3 (guanine deaminase)
Source identifiers: BiGG GUAD, BiGG GUAD_1, KEGG R01676, MetaCyc GUANINE-DEAMINASE-RXN, Rhea 14665, SABIO-RK 127, ModelSEED rxn01225, ModelSEED rxn30031, ModelSEED rxn33243, ModelSEED rxn33245, ModelSEED rxn33250, ModelSEED rxn33251, ModelSEED rxn33256, VMH GUAD
MetaNetX MNXR145141
